Relations of Homo sapiens RPS6KB2 in HumanCyc, through Pathway Commons
The pairs below are inferred automatically from reactions and complexes. Any citations are for those, not for the pair itself.

RPS6KB2 catalyses a step that follows the step catalysed by OGA [PMID 11788610].